Pathway: tetrahydrofolate interconversion
Organism: Listeria monocytogenes serotype 4a (strain HCC23)

Class: One-carbon metabolism

Member: Formate--tetrahydrofolate ligase, gene fhs (LMHCC_0680), UniProt B8DDM6, EC 6.3.4.3
  (6S)-5,6,7,8-tetrahydrofolate + formate + ATP = (6R)-10-formyltetrahydrofolate + ADP + phosphate [RHEA:20221]
  Evidence for the pathway: by sequence model
Member: Bifunctional protein FolD, gene folD (LMHCC_1211), UniProt B8DFW8, EC 1.5.1.5, 3.5.4.9
  (6R)-5,10-methylene-5,6,7,8-tetrahydrofolate + NADP(+) = (6R)-5,10-methenyltetrahydrofolate + NADPH [RHEA:22812]
  (6R)-5,10-methenyltetrahydrofolate + H2O = (6R)-10-formyltetrahydrofolate + H(+) [RHEA:23700]
  Function: Catalyzes the oxidation of 5,10-methylenetetrahydrofolate to 5,10-methenyltetrahydrofolate and then the hydrolysis of 5,10-methenyltetrahydrofolate to 10-formyltetrahydrofolate.
  Evidence for the pathway: by sequence model
Member: Serine hydroxymethyltransferase, gene glyA (LMHCC_0058), UniProt B8DBH0, EC 2.1.2.1
  (6R)-5,10-methylene-5,6,7,8-tetrahydrofolate + glycine + H2O = (6S)-5,6,7,8-tetrahydrofolate + L-serine [RHEA:15481]
  Cofactors: pyridoxal 5'-phosphate
  Location: Cytoplasm
  Evidence for the pathway: by sequence model
